# ISW2 chromatin remodeling complex
Organism: Saccharomyces cerevisiae S288C
Complex Portal accession: CPX-728
Also called: ISW2 chromatin-remodeling complex variant 1; ISW2 complex; Imitation switch complex 2; CHRAC-like complex; Isw2p-Itc1p complex; Imitation switch two complex; CHRAC complex; Chromatin accessibility complex

ATP-dependent chromatin remodeling complex which is required for repression of early meiotic genes during mitotic cell growth. Slides mononucleosomes from the end to the center of DNA and requires the flexible, acidic patch of the histone H4 tail to efficiently dock its translocase on the nucleosome, for stimulating the ATPase activity and inducing nucleosome mobility. Preferentially bind nucleosome substrates containing ~70 bp extranucleosomal DNA at one entry/exit site of the nucleosome. ISW2 interacts with three nucleosomal and extranucleosomal regions. Itc1 and Isw2 bind to the region 2 helical turns from the dyad axis and a region closest to the entry/exit site. Itc1 subunit makes extensive contacts with extranucleosomal DNA. The DPB4 subunit contacts extranucleosomal DNA 37-53 bp away from the entry/exit site of the nucleosome and probably serves as an anchor point for ISW2 on DNA. The DPB4/DLS1 dimer acts to affect the nucleosome spacing activity of the complex, the ability to sense an adjacent nucleosome and to regulate remodeling and may affect the target gene profile it regulates.

Gene Ontology: CHRAC (GO:0008623); nucleosomal DNA binding (GO:0031492); DNA-dependent ATPase activity (GO:0008094); chromatin remodeling (GO:0006338); ATP binding (GO:0005524); regulation of transcription, DNA-templated (GO:0006355); ATPase-dependent chromatin remodeler activity (GO:0140658)

Components:
1. DLS1 (Protein DLS1, UniProt P40366)
2. ITC1 (Imitation switch two complex protein 1, UniProt P53125)
3. DPB4 (DNA polymerase epsilon subunit D, UniProt Q04603)
4. ISW2 (ISWI chromatin-remodeling complex ATPase ISW2, UniProt Q08773)

EC: 3.6.1
Evidence: physical interaction evidence used in manual assertion (ECO:0000353); intact:EBI-1251892
References: PMID 17491017